Reaction catalysed:
- L-gulono-1,4-lactone + O2 = L-ascorbate + H2O2 + H(+)
Rhea reactions: L-gulono-1,4-lactone + O2 = L-ascorbate + H2O2 + H(+) (RHEA:32363)
Cofactors recorded on its proteins: FAD (12)
Pathways recorded on its proteins:
- Cofactor biosynthesis; L-ascorbate biosynthesis (7)
- Cofactor biosynthesis; L-ascorbate biosynthesis via UDP-alpha-D-glucuronate pathway; L-ascorbate from UDP-alpha-D-glucuronate (5)
- Cofactor biosynthesis; D-erythroascorbate biosynthesis; dehydro-D-arabinono-1,4-lactone from D-arabinose (1)

Swiss-Prot proteins (13 in 7 organisms):
- Arabidopsis thaliana (Mouse-ear cress): GULLO1 (Q9C614), GULLO2 (Q6NQ66), GULLO3 (Q9LYD8), GULLO4 (Q9FM82), GULLO5 (O81030), GULLO6 (O81032), GULLO7 (Q9FM84)
- Bos taurus (Bovine): GULO (Q3ZC33)
- Candida albicans (strain SC5314 / ATCC MYA-2876) (Yeast): ALO1 (O93852)
- Mus musculus (Mouse): Gulo (P58710)
- Rattus norvegicus (Rat): Gulo (P10867)
- Scyliorhinus torazame (Cloudy catshark) (Catulus torazame): GULO (Q90YK3)
- Sus scrofa (Pig): GULO (Q8HXW0)

This is EC 1.1.3.8, L-gulonolactone oxidase.
Other names: GLO; L-gulono-gamma-lactone oxidase
Class: Oxidoreductases (EC 1.-.-.-) > Acting on the CH-OH group of donors (EC 1.1.-.-) > With oxygen as acceptor (EC 1.1.3.-)
Comments:
- The product spontaneously isomerizes to L-ascorbate.
- While most higher animals can synthesize ascorbic acid, primates and guinea pigs cannot.
